EHHADH: innate immunity interactions
Curated in InnateDB. Organism: Homo sapiens.

EHHADH interacts with ACTB (physical association). two hybrid, PMID 25416956
EHHADH interacts with ACTG1 (physical association). two hybrid, PMID 25416956